Hpcal4 mouse PMID:32015563
Organism: Mus musculus
Type: Gene Ontology causal activity model
Gene products: Hpcal4

Activities:
1. activity of Hpcal4 [PMID 32015563]
   is causally upstream of or within response to heat [PMID 32015563]